Clec4a4 (MGI:MGI:3624119)
GO-CAM causal activity model. Organism: Mus musculus.

Annotated activities:
- Clec4a4 has carbohydrate derivative binding [direct assay: PMID 24108122]